Chloroquinol (cpd04005) in ModelSEED biochemistry

formula C6H5ClO2, charge 0, mass 144.0; SMILES Oc1ccc(O)c(Cl)c1; InChIKey AJPXTSMULZANCB-UHFFFAOYSA-N

Synonyms: 1,4-Dihydroxyl-2-chlorobenzene; 1,4-dihydroxyl-2-chlorobenzene; 2,5-Dihydroxychlorobenzene; 2-Chlorohydroquinone; 2-chloro-1,4-benzenediol; 2-chlorobenzene-1,4-diol; CHQ; Chlorohydroquinone

KEGG C06601; MetaCyc CHLOROHYDROQUINONE; ChEBI 27675

Formed in:
- 2 GSH + 2,5-Dichlorohydroquinone <=> H+ + Cl- + Oxidized glutathione + Chloroquinol (rxn03581, EC 2.5.1.-)
- H+ + Cl- + Oxidized glutathione + Quinol <=> 2 GSH + Chloroquinol (rxn06893, EC 2.5.1.-)
- 2 GSH + 2,5-DCHQ <=> H+ + Cl- + Oxidized glutathione + Chloroquinol (rxn20043)
Consumed in:
- 2 GSH + Chloroquinol <=> Oxidized glutathione + Quinol (rxn03579, EC 1.97.1.-)
- O2 + Chloroquinol => H+ + 5-chlorocarbonyl-4-hydroxy-penta-2,4-dienate (rxn20044)
- H+ + Cl- + Chloroquinol => 2 GSH + 2,5-DCHQ (rxn40885)